C2CD4D (Homo sapiens): relations recorded in Comparative Toxicogenomics Database

C2CD4D is affected by FR900359 [PMID 37730182]; aristolochic acid A [PMID 33212167]; pentanal [PMID 26079696].